Organism: Homo sapiens

Receptors in cell-cell communication lists:
xxx: listed by Kirouac 2010

Ligand: tissue inhibitor of metalloproteinase 3 (TIMP3)